Organism: Bordetella petrii (strain ATCC BAA-461 / DSM 12804 / CCUG 43448 / CIP 107267 / Se-1111R)

Sub-pathway: L-arginine from L-ornithine and carbamoyl phosphate
Step 2 of 3: Argininosuccinate synthase, gene argG (Bpet2689), UniProt A9IQ90, EC 6.3.4.5
  L-citrulline + L-aspartate + ATP = 2-(N(omega)-L-arginino)succinate + AMP + diphosphate + H(+) [RHEA:10932]
  Location: Cytoplasm
  Evidence for the pathway: by sequence model

Sub-pathway: N(2)-acetyl-L-ornithine from L-glutamate
Step 2 of 4: Acetylglutamate kinase, gene argB (Bpet0434), UniProt A9I0K4, EC 2.7.2.8
  N-acetyl-L-glutamate + ATP = N-acetyl-L-glutamyl 5-phosphate + ADP [RHEA:14629]
  Location: Cytoplasm
  Evidence for the pathway: by sequence model
Step 3 of 4: N-acetyl-gamma-glutamyl-phosphate reductase, gene argC (Bpet0595), UniProt A9I242, EC 1.2.1.38
  N-acetyl-L-glutamate 5-semialdehyde + phosphate + NADP(+) = N-acetyl-L-glutamyl 5-phosphate + NADPH + H(+) [RHEA:21588]
  Location: Cytoplasm
  Function: Catalyzes the NADPH-dependent reduction of N-acetyl-5-glutamyl phosphate to yield N-acetyl-L-glutamate 5-semialdehyde.
  Evidence for the pathway: by sequence model

Pathway: L-arginine biosynthesis (amino-acid biosynthesis) in Bordetella petrii (strain ATCC BAA-461 / DSM 12804 / CCUG 43448 / CIP 107267 / Se-1111R).
